MNXR146829: raffinose:raffinose 1F-alpha-D-galactosyltransferase

Reaction: sucrose + 1F-alpha-D-Galactosylraffinose = 2 raffinose
Mass and charge balanced.
Compounds:
- sucrose (MNXM1104180; chebi:17992), C12H22O11, charge 0, SMILES OC[C@H]1O[C@@](CO)(O[C@H]2O[C@H](CO)[C@@H](O)[C@H](O)[C@H]2O)[C@@H](O)[C@@H]1O
- 1F-alpha-D-Galactosylraffinose (MNXM735099; seedM:cpd02464), C24H42O21, charge 0, SMILES OC[C@H]1O[C@H](OC[C@H]2O[C@@](CO)(O[C@H]3O[C@H](CO[C@H]4O[C@H](CO)[C@H](O)[C@H](O)[C@H]4O)[C@@H](O)[C@H](O)[C@H]3O)[C@@H](O)[C@@H]2O)[C@H](O)[C@@H](O)[C@H]1O
- raffinose (MNXM1108339; chebi:16634), C18H32O16, charge 0, SMILES OC[C@H]1O[C@H](OC[C@H]2O[C@H](O[C@]3(CO)O[C@H](CO)[C@@H](O)[C@@H]3O)[C@H](O)[C@@H](O)[C@@H]2O)[C@H](O)[C@@H](O)[C@H]1O
EC numbers: 2.4.1.166 (raffinose--raffinose alpha-galactosyltransferase)

The same reaction in each source database:
- ModelSEED rxn00031 (raffinose:raffinose 1F-alpha-D-galactosyltransferase; R00039; Raffinose:raffinose alpha-D-galactosyltransferase; raffinose (raffinose donor) galactosyltransferase; raffinose-raffinose alpha-galactosyltransferase; raffinose-raffinose alpha-galactotransferase; raffinose:raffinose alpha-D-galactosyltransferase; raffinose:raffinose alpha-galactosyltransferase): 2 Melitose = Sucrose + 1F-alpha-D-Galactosylraffinose
